Reaction: H2O2 + 3,5-Diiodo-L-tyrosine + 3-Iodo-L-tyrosine <-> 2 H2O + 2-Aminoacrylate + Triiodothyronine (SABIO-RK)